Peptidyl-diphthamide biosynthesis in Methanothrix thermoacetophila (strain DSM 6194 / JCM 14653 / NBRC 101360 / PT) (Methanosaeta thermophila)

Class: Protein modification

Member: Diphthine synthase, gene dphB (Mthe_1120), UniProt A0B879, EC 2.1.1.98
  2-[(3S)-amino-3-carboxypropyl]-L-histidyl-[translation elongation factor 2] + 3 S-adenosyl-L-methionine = diphthine-[translation elongation factor 2] + 3 S-adenosyl-L-homocysteine + 3 H(+) [RHEA:36415]
  Evidence for the pathway: by sequence model
